Pathway: glycolysis
Organism: Geobacter metallireducens (strain ATCC 53774 / DSM 7210 / GS-15)

Class: Carbohydrate degradation

Sub-pathway: D-glyceraldehyde 3-phosphate and glycerone phosphate from D-glucose
Step 2 of 4: Glucose-6-phosphate isomerase, gene pgi (Gmet_2458), UniProt Q39SU1, EC 5.3.1.9
  alpha-D-glucose 6-phosphate = beta-D-fructose 6-phosphate [RHEA:11816]
  Location: Cytoplasm
  Evidence for the pathway: by sequence model

Sub-pathway: D-glyceraldehyde 3-phosphate from glycerone phosphate
Step 1 of 1: Triosephosphate isomerase, gene tpiA (Gmet_1948), UniProt Q39U97, EC 5.3.1.1
  D-glyceraldehyde 3-phosphate = dihydroxyacetone phosphate [RHEA:18585]
  Location: Cytoplasm
  Evidence for the pathway: by sequence model

Sub-pathway: pyruvate from D-glyceraldehyde 3-phosphate
Step 2 of 5: Phosphoglycerate kinase, gene pgk (Gmet_1947), UniProt Q39U98, EC 2.7.2.3
  (2R)-3-phosphoglycerate + ATP = (2R)-3-phospho-glyceroyl phosphate + ADP [RHEA:14801]
  Location: Cytoplasm
  Evidence for the pathway: by sequence model
Step 3 of 5: 2,3-bisphosphoglycerate-dependent phosphoglycerate mutase, gene gpmA (Gmet_1653), UniProt Q39V40, EC 5.4.2.11
  (2R)-2-phosphoglycerate = (2R)-3-phosphoglycerate [RHEA:15901]
  Evidence for the pathway: by sequence model
Step 4 of 5: Enolase, gene eno (Gmet_2372), UniProt Q39T27, EC 4.2.1.11
  (2R)-2-phosphoglycerate = phosphoenolpyruvate + H2O [RHEA:10164]
  Cofactors: Mg(2+)
  Location: Cytoplasm. Secreted. Cell surface
  Evidence for the pathway: by sequence model
